Reaction: N-terminal L-methionyl-L-asparaginyl-[protein] + acetyl-CoA = N-terminal N(alpha)-acetyl-L-methionyl-L-asparaginyl-[protein] + CoA
Not balanced or not checked.
Compounds:
- N-terminal L-methionyl-L-asparaginyl-[protein] (MNXM1090512; rheaG:12694)
- acetyl-CoA (MNXM1104266; chebi:57288), C23H34N7O17P3S, charge -4, SMILES CC(=O)SCCNC(=O)CCNC(=O)[C@H](O)C(C)(C)COP(=O)([O-])OP(=O)([O-])OC[C@H]1O[C@@H](N2C=NC3=C2N=CN=C3N)[C@H](O)[C@@H]1OP(=O)([O-])[O-]
- N-terminal N(alpha)-acetyl-L-methionyl-L-asparaginyl-[protein] (MNXM1090513; rheaG:12695)
- CoA (MNXM727276; chebi:57287), C21H32N7O16P3S, charge -4, SMILES CC(C)(COP(=O)([O-])OP(=O)([O-])OC[C@H]1O[C@@H](N2C=NC3=C2N=CN=C3N)[C@H](O)[C@@H]1OP(=O)([O-])[O-])[C@@H](O)C(=O)NCCC(=O)NCCS

The same reaction in each source database:
- Rhea: N-terminal L-methionyl-L-asparaginyl-[protein] + acetyl-CoA = N-terminal N(alpha)-acetyl-L-methionyl-L-asparaginyl-[protein] + CoA + H(+)

Names: N-terminal methionine N(alpha)-acetyltransferase NatB
EC numbers: 2.3.1.254 (N-terminal methionine N(alpha)-acetyltransferase NatB)
Source identifiers: Rhea 50484
MetaNetX MNXR169513
